Pathway figure: ncRNAs regulate PCa angiogenesis through the PAM signaling pathway
Paper: Exploring the roles of ncRNAs in prostate cancer via the PI3K/AKT/mTOR signaling pathway. Rongwang Guo, et al. Front Immunol. 2025;16(NA). PMC11959002, F5
Candidate Homo sapiens genes, from OCR of the figure and alias matching: KIDINS220, RICTOR, MTOR, PAM

Caption: ncRNAs regulate PCa angiogenesis through the PAM signaling pathway. The blue color represents the inhibition of angiogenesis in PCa. The red color represents the promotion of angiogenesis in PCa
